Curated chemical-gene interactions, Comparative Toxicogenomics Database
Organism: Gallus gallus

Effects on cell and tissue processes:
- the compound results in decreased neuron projection extension, in Spinal Cord, Cells, Cultured (PMID 9497005)

Compound: Nocodazole (MeSH D015739)
